Pathway figure: SIAH-dependent proteolysis and K-RAS signal transduction
Paper: A New Strategy to Control and Eradicate “Undruggable” Oncogenic K-RAS-Driven Pancreatic Cancer: Molecular Insights and Core Principles Learned from Developmental and Evolutionary Biology. Robert E. Van Sciver, et al. Cancers (Basel). 2018 May;10(5):142. PMC5977115, F2
Possible Drosophila melanogaster genes, matched automatically to the figure's text: Eye, boss, Egfr, sev, mab, ras, Raf, pnt, phyl
Possible Mus musculus genes, matched automatically to the figure's text: Egfr, ras, Apk

Caption: SIAH-dependent proteolysis is essential for K-RAS signal transduction in human pancreatic cancer. This schematic diagram shows that the RAS signaling pathway is highly conserved from fruit flies to humans. (A) A schematic illustration of the Drosophila RAS signal transduction pathway is shown. SINA is the most downstream signaling gatekeeper identified in the Drosophila RAS pathway, and its function is required for the proper transmission of active EGFR/RAS/RAF/MEK/MAPK/ETS signal in vivo; (B) A schematic illustration of the human RAS signal transduction pathway is shown. The human RAS pathway has an identical signaling cascade and the same key downstream signaling modules as discovered in Drosophila. The extensive evolutionary conservation observed in the RAS-SIAH signaling axis suggests that the gatekeeper function of SINA/SIAH is likely to be conserved from invertebrates to vertebrate animals. Therefore, analogous to Drosophila SINA, inhibiting human SIAH function may provide a novel and innovative means to inhibit oncogenic K-RAS-mediated tumorigenesis and metastasis in pancreatic cancer.
